Category: Ferlin
Organism: Homo sapiens
Source: UniProt family, family

Members (5):
DYSF, FER1L5, FER1L6, MYOF, OTOF